MNXR196981: 3,4,15-triacetylnivalenol 3-esterase

Reaction: 3,4,15-triacetylnivalenol + H2O = 4,15-diacetylnivalenol + H(+) + acetate
Mass and charge balanced.
EC numbers: 3.1.1

The same reaction in each source database:
- MetaCyc RXN-17053 (3,4,15-triacetylnivalenol 3-esterase): 3,4,15-triacetylnivalenol + H2O => 4,15-diacetylnivalenol + acetate + H+
